Organism: Bos taurus
Type: enzyme
General function: Energy production and conversion
Specific function: Core subunit of the mitochondrial membrane respiratory chain NADH dehydrogenase (Complex I) that is believed to belong to the minimal assembly required for catalysis. Complex I functions in the transfer of electrons from NADH to the respiratory chain. The immediate electron acceptor for the enzyme is believed to be ubiquinone.

## Associated metabolites
NAD; Ubiquinol; QH2; NADH; Ubiquinone; Ubiquinol-6

Protein: NADH-ubiquinone oxidoreductase chain 6 (gene ND6, UniProt B1NZ92, BMDBP00301)